# NR1H4-PPARGC1A complex

Organism: Homo sapiens
Source: CORUM
Cell line: human liver tissue; Huh-7 cells
Purification: chromatin immunoprecipitation assay
Reference: PMID 25675114

Upon FXR(NR1H4) activation by the ligand chenodiol (CDCA), PGC1 (PPARGC1A) recruitment is markedly in-creased. Data suggest that PPARGC1A is a dominant coactivator recruited to the FXRE (FXR response element) in BSEP promoter upon FXR activation.

Subunits (2):
- NR1H4 (nuclear receptor subfamily 1 group H member 4): Bile acid receptor
- PPARGC1A (PPARG coactivator 1 alpha): Peroxisome proliferator-activated receptor gamma coactivator 1-alpha

Synonyms: FXR-PGC1 complex
Functions: nucleus; cellular response to bile acid
Drugs: Using luciferase reporter gene experiments in COS-7 cells, it was shown that chenodiol (CDCA) increases the activity of the NR1H4-Ppargc1a complex (PMID: 15202934).
